# Heyn-Sproul-Jackson syndrome
KEGG disease H02668
Category: Congenital malformation

Heyn-Sproul-Jackson syndrome (HESJAS) is characterized by microcephalic dwarfism and hypermethylation of Polycomb-regulated regions. It has been reported that gain-of-function mutations in DNMT3A cause this disease.

## Genes
* DNMT3A (DNA methyltransferase 3 alpha)

## Classification
* Human diseases in ICD-11 classification > 20 Developmental anomalies > Multiple developmental anomalies or syndromes > LD20  Syndromes with central nervous system anomalies as a major feature

## Cross-references
* ICD-11: LD20.2
* OMIM: 615879

## References
* Heyn P et al. Gain-of-function DNMT3A mutations cause microcephalic dwarfism and hypermethylation of Polycomb-regulated regions. Nat Genet 51:96-105 (2019) doi:10.1038/s41588-018-0274-x
